Relations of Homo sapiens RHEBL1 in Comparative Toxicogenomics Database, through Pathway Commons
Gene-to-gene relations here were derived automatically, often by joining two papers through a shared chemical. They need not mean that one gene acts on the other.

RHEBL1 has its expression controlled by NOG [PMID 27188386]; TGFB1 [PMID 30165855].
RHEBL1 is affected by 17beta-estradiol [PMID 30165855]; 2-palmitoylglycerol [PMID 37199045]; Arsenic [PMID 18414638, 25304211]; N(alpha)-methyl-L-tryptophan [PMID 31054353]; O-methyleugenol [PMID 32234424]; acrylamide [PMID 32763439]; all-trans-retinoic acid [PMID 33167477]; amiodarone [PMID 19774075]; benzo[a]pyrene [PMID 27901495, 32234424]; butanal [PMID 26079696]; cadmium atom [PMID 24376830]; dioxygen [PMID 26516004]; dorsomorphin [PMID 27188386]; ethyl methanesulfonate [PMID 23649840]; formaldehyde [PMID 23649840]; methyl methanesulfonate [PMID 23649840, 26011545]; methylmercury chloride [PMID 20864626, 28001369]; naphthoquinone [PMID 23811387]; nickel sulfate [PMID 22714537]; paracetamol [PMID 26690555, 29067470]; phenylmercury acetate [PMID 26272509, 27188386]; sodium arsenite [PMID 29361514, 34032870]; sulforaphane [PMID 31838189]; trichostatin A [PMID 24935251, 28542535]; urethane [PMID 28818685].
RHEBL1 is affected by valproic acid [PMID 17292431, 24935251, 25979313, 28001369].